Slc5a4a (MGI:MGI:1927848)
Organism: Mus musculus
Type: Gene Ontology causal activity model

Annotated activities:
- Slc5a4a acts causally upstream of or within proton transmembrane transport [PMID 22301059]
- Slc5a4a has proton transmembrane transporter activity [PMID 22301059]
Other statements:
- Slc5a4a (located in membrane) [PMID 22301059]